# benzyl alcohol O-benzoyltransferase
EC 2.3.1.196
Class: Transferases > Acyltransferases > Transferring groups other than aminoacyl groups
Systematic name: benzoyl-CoA:benzyl alcohol O-benzoyltransferase
Also called: benzoyl-CoA:benzyl alcohol benzoyltransferase; benzoyl-CoA:benzyl alcohol/phenylethanol benzoyltransferase; benzoyl-coenzyme A:benzyl alcohol benzoyltransferase; benzoyl-coenzyme A:phenylethanol benzoyltransferase

## Reaction
- benzoyl-CoA + benzyl alcohol = CoA + benzyl benzoate

## Reactions in KEGG
- Benzoyl-CoA + Benzyl alcohol <=> Benzyl benzoate + CoA (R09528)

## Substrates
- benzoyl-CoA; benzyl alcohol

## Products
- CoA; benzyl benzoate

## Comment
- The enzyme is involved in volatile benzenoid and benzoic acid biosynthesis. The enzyme from Petunia hybrida also catalyses the formation of 2-phenylethyl benzoate from benzoyl-CoA and 2-phenylethanol. The apparent catalytic efficiency of the enzyme from Petunia hybrida with benzoyl-CoA is almost 6-fold higher than with acetyl-CoA [1].

## Orthologs
- benzyl alcohol O-benzoyltransferase (BEBT, AMAT, K19861): Arabidopsis AT5G17540

## History
- EC 2.3.1.196 created 2011

## References
- Boatright J et al. Understanding in vivo benzenoid metabolism in petunia petal tissue. Plant Physiol 135:1993-2011 (2004) PMID:15286288
- D'Auria JC et al. Characterization of an acyltransferase capable of synthesizing benzylbenzoate and other volatile esters in flowers and damaged leaves of Clarkia breweri. Plant Physiol 130:466-76 (2002) PMID:12226525
